Organism: Xanthomonas campestris pv. campestris (strain ATCC 33913 / DSM 3586 / NCPPB 528 / LMG 568 / P 25)

Sub-pathway: menaquinol from 1,4-dihydroxy-2-naphthoate
Step 2 of 2: Ubiquinone/menaquinone biosynthesis C-methyltransferase UbiE, gene ubiE (XCC3488), UniProt Q8P558, EC 2.1.1.163, 2.1.1.201
  a 2-demethylmenaquinol + S-adenosyl-L-methionine = a menaquinol + S-adenosyl-L-homocysteine + H(+) [RHEA:42640]
  a 2-methoxy-6-(all-trans-polyprenyl)benzene-1,4-diol + S-adenosyl-L-methionine = a 5-methoxy-2-methyl-3-(all-trans-polyprenyl)benzene-1,4-diol + S-adenosyl-L-homocysteine + H(+) [RHEA:28286]
  Evidence for the pathway: by sequence model

Pathway: menaquinone biosynthesis (quinol/quinone metabolism) in Xanthomonas campestris pv. campestris (strain ATCC 33913 / DSM 3586 / NCPPB 528 / LMG 568 / P 25).
